EC 2.3.1.190, acetoin dehydrogenase (SABIO-RK enzyme)
Other names: acetyl-CoA:acetoin O-acetyltransferase; acetoin dehydrogenase complex; acetoin dehydrogenase enzyme system; AoDH ES
Class: Transferases > Acyltransferases > Acyltransferases

Reactions measured:
- H2O + Acetoin + 2,6-Dichloroindophenol <-> Acetate + Acetaldehyde + Reduced 2,6-dichlorophenolindophenol